Reaction: alpha-D-Glucose 1-phosphate + alpha-1,4-(2-Deoxyglucosyl)-(glucose)4 <-> Phosphate + alpha-1,4-(2-Deoxyglucosyl)-(glucose)5 (SABIO-RK)

Escherichia coli: phosphorylase (EC 2.4.1.1), malP (P00490). Source: Dissecting Differential Binding in the Forward and Reverse Reaction of Escherichia coli Maltodextrin Phosphorylase Using 2-Deoxyglucosyl Substrates (PMID 7905479).
  - alpha-1,4-(2-Deoxyglucosyl)-(glucose)4 + alpha-D-Glucose 1-phosphate => alpha-1,4-(2-Deoxyglucosyl)-(glucose)5 + Phosphate; 30 °C; kcat 36 ± 1.8 s^-1, Km(alpha-1,4-(2-Deoxyglucosyl)-(glucose)4) 0.0025 ± 0.000125 M, kcat/Km(alpha-1,4-(2-Deoxyglucosyl)-(glucose)4) 1.44e+04 ± 720 M^-1 s^-1
  - alpha-1,4-(2-Deoxyglucosyl)-(glucose)4 + alpha-D-Glucose 1-phosphate => alpha-1,4-(2-Deoxyglucosyl)-(glucose)5 + Phosphate
  - alpha-D-Glucose 1-phosphate + alpha-1,4-(2-Deoxyglucosyl)-(glucose)4 => alpha-1,4-(2-Deoxyglucosyl)-(glucose)5 + Phosphate